pyruvate
Type: small molecule
Organism: Homo sapiens
Identifier: CHEBI:15361

Curated causal relations that act on it:
CTH (Cystathionine gamma-lyase) up-regulates the quantity of pyruvate (small molecule) by chemical modification.
  Evidence (PMID 19961860; Homo sapiens, kidney, liver, vascular cell): the role of CSE in this reaction pathway is to convert l-cystathionine into l-cysteine whilst generating α-ketobutyrate and ammonia (Fig. 1). The reaction proceeds via an α,γ-elimination mechanism where the C–γ–S bond of l-cystathionine is specifically cleaved to yield l-cysteine.12 Defects in this metabolic pathway are associated with cystathioninuria, l-cysteine deficiency and subsequent impairment of glutathione metabolism, as well as higher plasma homocysteine concentrations.13, 14, 15, 16, 17 Besides its role in the conversion of l-cystathionine into l-cysteine, studies have also shown that CSE can utilize l-cysteine as a substrate for producing H2S via an α,β-elimination reaction (Fig. 1).18, 19, 20 However, to date, no reports have clearly demonstrated the residues that affect CSE-mediated H2S production.

ME1 (NADP-dependent malic enzyme) up-regulates the quantity of pyruvate (small molecule) by chemical modification.
  Evidence (PMID 33064660; Homo sapiens): Malic enzyme 1 (ME1) is a cytosolic protein that catalyzes the conversion of malate to pyruvate while concomitantly generating NADPH from NADP.

PK (protein family: PKM, PKLR) up-regulates the quantity of pyruvate (small molecule) by chemical modification.
  Evidence (PMID 15996096; Homo sapiens): Pyruvate kinase (PK)1 is an important regulatory enzyme that is able to generate ATP under hypoxic conditions as well as regulate glucose consumption. Pyruvate kinase catalyzes the last step in glycolysis converting the substrate phosphoenolpyruvate (PEP) into pyruvate, while producing one molecule of ATP per reaction per cycle (Figure 1A).

PKLR (Pyruvate kinase PKLR) up-regulates the quantity of pyruvate (small molecule) by chemical modification.
  Evidence (PMID 15996096; Homo sapiens): Pyruvate kinase (PK)1 is an important regulatory enzyme that is able to generate ATP under hypoxic conditions as well as regulate glucose consumption. Pyruvate kinase catalyzes the last step in glycolysis converting the substrate phosphoenolpyruvate (PEP) into pyruvate, while producing one molecule of ATP per reaction per cycle (Figure 1A).

PKM (Pyruvate kinase PKM) up-regulates the quantity of pyruvate (small molecule) by chemical modification.
  Evidence (PMID 15996096; Homo sapiens): Pyruvate kinase (PK)1 is an important regulatory enzyme that is able to generate ATP under hypoxic conditions as well as regulate glucose consumption. Pyruvate kinase catalyzes the last step in glycolysis converting the substrate phosphoenolpyruvate (PEP) into pyruvate, while producing one molecule of ATP per reaction per cycle (Figure 1A).

SRR (Serine racemase) up-regulates the quantity of pyruvate (small molecule) by chemical modification.
  Evidence (PMID 12393813; Mus musculus, brain): High levels of d-serine occur in the brain, challenging the notion that d-amino acids would not be present or play a role in mammals. d-serine levels in the brain are even higher than many l-amino acids, such as asparagine, valine, isoleucine, and tryptophan, among others. d-serine is synthesized by a serine racemase (SR) enzyme, which directly converts l- to d-serine. We now report that SR is a bifunctional enzyme, producing both d-serine and pyruvate in cultured cells and in vitro. Transfection of SR into HEK 293 cells elicits synthesis of d-serine and augmented release of pyruvate to culture media.

(S)-malate(2-) (small molecule) up-regulates the quantity of pyruvate (small molecule) as its precursor.
  Evidence (PMID 33064660; Homo sapiens): Malic enzyme 1 (ME1) is a cytosolic protein that catalyzes the conversion of malate to pyruvate while concomitantly generating NADPH from NADP.

L-cysteine zwitterion (small molecule) up-regulates the quantity of pyruvate (small molecule) as its precursor.
  Evidence (PMID 19961860; Homo sapiens, kidney, liver, vascular cell): the role of CSE in this reaction pathway is to convert l-cystathionine into l-cysteine whilst generating α-ketobutyrate and ammonia (Fig. 1). The reaction proceeds via an α,γ-elimination mechanism where the C–γ–S bond of l-cystathionine is specifically cleaved to yield l-cysteine.12 Defects in this metabolic pathway are associated with cystathioninuria, l-cysteine deficiency and subsequent impairment of glutathione metabolism, as well as higher plasma homocysteine concentrations.13, 14, 15, 16, 17 Besides its role in the conversion of l-cystathionine into l-cysteine, studies have also shown that CSE can utilize l-cysteine as a substrate for producing H2S via an α,β-elimination reaction (Fig. 1).18, 19, 20 However, to date, no reports have clearly demonstrated the residues that affect CSE-mediated H2S production.

L-serine (chemical) up-regulates the quantity of pyruvate (small molecule) as its precursor.
  Evidence (PMID 12393813; Mus musculus, brain): High levels of d-serine occur in the brain, challenging the notion that d-amino acids would not be present or play a role in mammals. d-serine levels in the brain are even higher than many l-amino acids, such as asparagine, valine, isoleucine, and tryptophan, among others. d-serine is synthesized by a serine racemase (SR) enzyme, which directly converts l- to d-serine. We now report that SR is a bifunctional enzyme, producing both d-serine and pyruvate in cultured cells and in vitro. Transfection of SR into HEK 293 cells elicits synthesis of d-serine and augmented release of pyruvate to culture media.

phosphonatoenolpyruvate (small molecule) up-regulates the quantity of pyruvate (small molecule) as its precursor.
  Evidence (PMID 15996096; Homo sapiens): Pyruvate kinase (PK)1 is an important regulatory enzyme that is able to generate ATP under hypoxic conditions as well as regulate glucose consumption. Pyruvate kinase catalyzes the last step in glycolysis converting the substrate phosphoenolpyruvate (PEP) into pyruvate, while producing one molecule of ATP per reaction per cycle (Figure 1A).

Mitochondrial pyruvate carrier complex (complex: MPC1, MPC2) up-regulates the quantity of pyruvate (small molecule) by relocalization.
  Evidence (PMID 40691140; Homo sapiens): The Mitochondrial Pyruvate Carrier (MPC) bridges cytosolic and mitochondrial metabolism by transporting pyruvate into mitochondria for ATP production and biosynthesis of various essential molecules. MPC functions as a heterodimer composed of MPC1 and MPC2 in most mammalian cells.

Mitochondrial pyruvate carrier complex, testis variant (complex: MPC1L, MPC2) up-regulates the quantity of pyruvate (small molecule) by relocalization.
  Evidence (PMID 35278701; Homo sapiens): We determined that the functional unit of human MPC is a hetero-dimer. In this study, we established in vitro systems relying on recombinant, heterologously expressed human MPC proteins to investigate the key features of inhibitor binding. First, we showed that the human MPC is a hetero-dimeric complex mediating pyruvate transport in proteoliposomes.

LDHA (L-lactate dehydrogenase A chain) down-regulates the quantity of pyruvate (small molecule) by chemical modification.
  Evidence (PMID 24929216; Homo sapiens): Glucose and alanine produce pyruvate which is reduced to lactate by lactate dehydrogenase in the cytoplasm without oxygen consumption. Lactate removal takes place via its oxidation to pyruvate by lactate dehydrogenase.

LDHB (L-lactate dehydrogenase B chain) down-regulates the quantity of pyruvate (small molecule) by chemical modification.
  Evidence (PMID 24929216; Homo sapiens): Glucose and alanine produce pyruvate which is reduced to lactate by lactate dehydrogenase in the cytoplasm without oxygen consumption. Lactate removal takes place via its oxidation to pyruvate by lactate dehydrogenase.

PC (Pyruvate carboxylase, mitochondrial) down-regulates the quantity of pyruvate (small molecule) by chemical modification.
  Evidence (PMID 24363178; Homo sapiens): As an alternative to decarboxylation by PDH, the second major fate of mitochondrial pyruvate is the irreversible, ATP-dependent carboxylation of pyruvate to oxaloacetate by pyruvate carboxylase (PC). Oxaloacetate is a critical intermediate in metabolism, linking carbohydrate, lipid, amino acid, and nucleotide metabolism (Fig. 2)